Pathway figure: Integrated Multi-Omic Characterization of the Detachment Process of Adherent Vero Cells with Animal-Based and Animal-Origin-Free Enzymes
Paper: PMC9656133
Candidate Homo sapiens genes, from OCR of the figure and alias matching: PEPB, LAP3, PEPD
